Pathway figure: Hormonal regulation of human DNA methyl transferases
Paper: Comprehensive analysis of regulation of DNA methyltransferase isoforms in human breast tumors. Mangala Hegde, et al. J Cancer Res Clin Oncol. 2021;147(4):937-971. PMC7954751, F9
Possible Homo sapiens genes, matched automatically to the figure's text: PTH, F3, GC, SRC, DNMT1, DNMT3A, DNMT3B

Caption: Hormonal regulation of human DNA methyl transferases. Expression of DNMT isoformsin mammary gland in response to different hormones is shown. Estrogen (E2) upon binding to estrogen receptor either directly binds to estrogen response elements on DNA or via activating transcription factors such as AP1and STAT3. Growth factors, cytokines and chemokines activates ERK which in turn phosphorylates estrogen receptor independent of estrogen leading to aberrant DNMT isoforms expression. Progesterone binding to its receptor directly binds to DNA or activates ERK and subsequently activates transcription factors leading to decreased expression of DNMT isoforms. DNMT isoforms also showed to possess binding sites to glucocorticoid receptor and expression of mRNA is influenced by glucocorticoids. On the other hand, gonadotropins such as LH and FSH, prolactin, androgens, melatonin and cortisol shown to induce aberrant expression of DNMT1, DNMT3A and DNMT3B when present, however, the pathway through which they act is unknow. Other hormones which significantly influence breast cancer growth, such as βhCG, oxytocin, Serotonin, T3, T4, TSH, PTH, Calcitonin, growth hormone, Catecholamines and insulin have not yet been shown whether or not they affect expression of DNMT isoforms. E2 estrogen, ER estrogen receptor, ERE estrogen response element, RE response element, Src steroid receptor coactivator, PI3K Phosphatidylionosiyol-3-kinase, TFs transcription factors, P4 progesterone, PR progesterone receptor, GC glucocorticoid, GR glucocorticoid receptor, GRE glucocorticoid response element
